Organism: Thermoanaerobacterales
Source: RegPrecise 3
Regulator type: Transcription factor
Regulation mode: repressor
Genomes: Thermoanaerobacter ethanolicus X514 (6 genes); Thermoanaerobacter tengcongensis MB4 (6 genes)
Most common sites: ATAGTTAAGCGTTTTACTAA, TTACTAAAACGTTAAACCAA, TTACTAAAACGTTAAACTAT

Regulated gene orthologs, most conserved first:
- rbsR (Transcriptional repressor of ribose utilization, LacI famil): 2 of 2 genomes (Teth514_0161, TTE0201)
- rbsK (Ribokinase (EC 2.7.1.15)): 2 of 2 genomes (Teth514_0162, TTE0202)
- rbsD (D-ribose pyranase (D-ribose mutarotase) (EC 5.5.1.n1)): 2 of 2 genomes (Teth514_0163, TTE0203)
- rbsA (Ribose ABC transporter, ATP-binding protein (TC 3.A.1.2.1)): 2 of 2 genomes (Teth514_0164, TTE0204)
- rbsC (Ribose ABC transporter, permease protein 2 (TC 3.A.1.2.1)): 2 of 2 genomes (Teth514_0165, TTE0205)
- rbsB (Ribose ABC transporter, substrate-binding protein (TC 3.A.1.2.1)): 2 of 2 genomes (Teth514_0166, TTE0206)

Regulog: RbsR - Thermoanaerobacterales
Biological process: Ribose utilization
Effector: Ribose
Regulator family: LacI
